Pathway: oxalate degradation
Organism: Escherichia coli (strain K12)

Class: Metabolic intermediate degradation

Sub-pathway: CO(2) and formate from oxalate
Step 1 of 2: Formyl-CoA:oxalate CoA-transferase, gene frc (b2374), UniProt P69902, EC 2.8.3.16
  formyl-CoA + oxalate = oxalyl-CoA + formate [RHEA:16545] PMID:18245280
  formyl-CoA + succinate = succinyl-CoA + formate [RHEA:71735] PMID:18245280
  Evidence for the pathway: by sequence model
Step 2 of 2: Oxalyl-CoA decarboxylase, gene oxc (b2373), UniProt P0AFI0, EC 4.1.1.8
  oxalyl-CoA + H(+) = formyl-CoA + CO2 [RHEA:19333] PMID:20553497
  Cofactors: Mg(2+), thiamine diphosphate
  Regulation: Activated by ADP.
  Function: Involved in the catabolism of oxalate and in the adapatation to low pH via the induction of the oxalate-dependent acid tolerance response (ATR). Catalyzes the decarboxylation of oxalyl-CoA to yield carbon dioxide and formyl-CoA.
